P4htm (MGI:MGI:1921693)
Organism: Mus musculus
Type: Gene Ontology causal activity model

Annotated activities:
- P4htm has 2-oxoglutarate-dependent dioxygenase activity [sequence orthology: GO_REF:0000008]
- P4htm acts causally upstream of or within regulation of erythrocyte differentiation [mutant phenotype: PMID 22955912]